Pdcd5 (MGI:MGI:1913538)
GO-CAM causal activity model. Organism: Mus musculus.

Annotated activities:
- Pdcd5 acts causally upstream of or within apoptotic process [GO_REF:0000008]
Other statements:
- Pdcd5 (located in cytoplasm) [GO_REF:0000008]
- Pdcd5 (located in nucleus) [GO_REF:0000008]